sorbyl-CoA (cpd28157) in ModelSEED biochemistry

formula C27H38N7O17P3S, charge -4, mass 861.0; SMILES C/C=C/C=C/C(=O)SCCNC(=O)CCNC(=O)[C@H](O)C(C)(C)COP(=O)([O-])OP(=O)([O-])OC[C@H]1O[C@@H](n2cnc3c(N)ncnc32)[C@H](O)[C@@H]1OP(=O)([O-])[O-]; InChIKey OUDBPEVXTMAWSG-VUJIAKIYSA-J

Synonyms: (2E,4E)-hexadienoyl-CoA; (E,E)-2,4-hexadienoyl-CoA(4-); 2trans,4trans-hexadienoyl-CoA(4-)

MetaCyc SORBYL-COA; ChEBI 84788

Consumed in:
- NADPH + H+ + sorbyl-CoA => NADP + (3E)-hexenoyl-CoA (rxn51990)
- NADPH + H+ + sorbyl-CoA => NADP + (4E)-hexenoyl-CoA (rxn53787)